Pathway figure: Molecular interplays of COVID-19 severity levels involved in significantly enriched immune disease pathways
Paper: Gene behaviors-based network enrichment analysis and its application to reveal immune disease pathways enriched with COVID-19 severity-specific gene networks. Heewon Park, et al. Bioinformatics. 2025 Jul;41(7). PMC12270264, F4
Text mining of the figure suggests these Homo sapiens genes: HLA-DRA, HLA-DMA, CXCL12, HLA-F, TAP2, CCL20, DAGLA, JUND, JUN, CD4, VEGFA, CXCL1

Caption: Molecular interplays of COVID-19 severity levels involved in significantly enriched immune disease pathways. Edge thickness represents the edge weight from X to Y genes estimated by the lasso, i.e. β^XY, color indicates sign of the edge (red and blue are “+” and “−,” respectively), and arrow (X → Y) indicates that gene X regulates gene Y
